NEUROD1 (neuronal differentiation 1)
Homo sapiens, CollecTRI2

Regulator class: DNA-binding transcription factor
Content: signed links from curated resources and from text mining of abstracts (ExTRI2); counts in brackets are statements of an increase or a decrease

Activated targets (99):
- ISL1 (ISL LIM homeobox 1): ExTRI2; PMID 28766169
- GPX4 (glutathione peroxidase 4): ExTRI2 (2 up, 0 down); PMID 38134213
- PAX6 (paired box 6): ExTRI2, GEREDB, Pavlidis2021 (3 up, 1 down); PMID 12962539, 26635867, 31311463
- NNAT (neuronatin): ExTRI2, Pavlidis2021 (2 up, 0 down); PMID 15793245, 21187013
- GAS1 (growth arrest specific 1): ExTRI2; PMID 29395133
- RFX6 (regulatory factor X6): ExTRI2; PMID 26635867
- NTN1 (netrin 1): ExTRI2; PMID 33719214
- BCL2 (BCL2 apoptosis regulator): ExTRI2 (2 up, 0 down); PMID 35263037, 31493044
- CUX2 (cut like homeobox 2): ExTRI2; PMID 35606902
- TYR (tyrosinase): ExTRI2; PMID 19938076
- EPO (erythropoietin): ExTRI2; PMID 8663540, 8955077
- FOS (Fos proto-oncogene, AP-1 transcription factor subunit): ExTRI2, GEREDB (2 up, 0 down); PMID 17254333
- STXBP1 (syntaxin binding protein 1): ExTRI2; PMID 17217914
- MLXIPL (MLX interacting protein like): ExTRI2; PMID 26635867
- GNRHR (gonadotropin releasing hormone receptor): ExTRI2, Pavlidis2021 (3 up, 0 down); PMID 18760324
- STX1A (syntaxin 1A): ExTRI2; PMID 17217914
- TWIST1 (twist family bHLH transcription factor 1): ExTRI2; PMID 19279556
- MYO5A (myosin VA): ExTRI2; PMID 17217914
- AK1 (adenylate kinase 1): ExTRI2; PMID 10507539
- G6PC2 (glucose-6-phosphatase catalytic subunit 2): ExTRI2, Pavlidis2021 (2 up, 0 down); PMID 12540293, 18753309
- ONECUT2 (one cut homeobox 2): ExTRI2; PMID 26635867
- POMC (proopiomelanocortin): ExTRI2 (12 up, 0 down); PMID 14726486, 9343431, 15525497, 25132258, 11557786, 17875929, 10848608, 15701640
- NCAM1 (neural cell adhesion molecule 1): ExTRI2 (3 up, 0 down); PMID 23553831, 23958853, 22449227, 21717310
- EPCAM (epithelial cell adhesion molecule): ExTRI2; PMID 36517551
- RHO (rhodopsin): ExTRI2; PMID 22558175
- REG1B (regenerating family member 1 beta): ExTRI2; PMID 18192873
- SNAP25 (synaptosome associated protein 25): ExTRI2 (2 up, 0 down); PMID 35606902, 34534285, 17217914
- GCK (glucokinase): ExTRI2; PMID 14752053
- SRSF10 (serine and arginine rich splicing factor 10): ExTRI2; PMID 15728676
- MYT1 (myelin transcription factor 1): ExTRI2; PMID 26635867
- CAT (catalase): ExTRI2; PMID 9714454
- MYC (MYC proto-oncogene, bHLH transcription factor): ExTRI2; PMID 35263037, 27452466, 36325065
- THRB (thyroid hormone receptor beta): GEREDB, Pavlidis2021 (2 up, 0 down); PMID 18199774
- FZD3 (frizzled class receptor 3): ExTRI2; PMID 35153658
- NHLH2 (nescient helix-loop-helix 2): ExTRI2; PMID 22310718
- MIF (macrophage migration inhibitory factor): ExTRI2; PMID 32903462
- PAX4 (paired box 4): ExTRI2; PMID 26635867
- BMP4 (bone morphogenetic protein 4): ExTRI2; PMID 31493044
- VPREB1 (V-set pre-B cell surrogate light chain 1): ExTRI2; PMID 11994467
- MTURN (maturin, neural progenitor differentiation regulator homolog): ExTRI2; PMID 24095902
- CSNK2A2 (casein kinase 2 alpha 2): ExTRI2; PMID 33818510
- ALK (ALK receptor tyrosine kinase): ExTRI2 (3 up, 0 down); PMID 25652313
- IAPP (islet amyloid polypeptide): ExTRI2 (2 up, 0 down); PMID 15906379, 16921545
- VEGFA (vascular endothelial growth factor A): ExTRI2 (2 up, 0 down); PMID 8955077, 24220190
- NEUROG3 (neurogenin 3): ExTRI2 (2 up, 0 down); PMID 21830214, 10903178
- FSHB (follicle stimulating hormone subunit beta): ExTRI2; PMID 10554315
- LRRC10B (leucine rich repeat containing 10B): ExTRI2; PMID 31182641
- PITX1 (paired like homeodomain 1): GEREDB; PMID 9343431
- PROX1 (prospero homeobox 1): ExTRI2; PMID 26635867
- IGFBP2 (insulin like growth factor binding protein 2): ExTRI2, HTRI, GEREDB (4 up, 0 down); PMID 19679880, 9741833
- TIMP1 (TIMP metallopeptidase inhibitor 1): ExTRI2; PMID 27436572
- REG3A (regenerating family member 3 alpha): ExTRI2, NTNU Curated, Pavlidis2021 (3 up, 0 down); PMID 18192873, 19770784
- GJD2 (gap junction protein delta 2): ExTRI2; PMID 22729650
- GCG (glucagon): ExTRI2 (2 up, 0 down); PMID 21824254, 20592023
- NEUROD2 (neuronal differentiation 2): ExTRI2 (2 up, 0 down); PMID 14732494
- INSM1 (INSM transcriptional repressor 1): ExTRI2, Pavlidis2021 (4 up, 0 down); PMID 12890672, 35606902, 26635867, 35263037, 16511571
- SST (somatostatin): ExTRI2, GEREDB (3 up, 3 down); PMID 15906379, 24843545, 19378248
- SCT (secretin): ExTRI2, HTRI, GEREDB, NTNU Curated (15 up, 0 down); PMID 15118068, 19372104, 17875929, 10807420, 11788592, 15044355, 12482979, 9108015 and 2 more
- RCVRN (recoverin): ExTRI2; PMID 24456169
- DLL1 (delta like canonical Notch ligand 1): GEREDB; PMID 8681809
- PDE6C (phosphodiesterase 6C): ExTRI2; PMID 24456169
- TRIB2 (tribbles pseudokinase 2): ExTRI2 (3 up, 0 down); PMID 18199774
- FZD5 (frizzled class receptor 5): ExTRI2; PMID 32286278
- PDX1 (pancreatic and duodenal homeobox 1): ExTRI2, Pavlidis2021 (2 up, 0 down); PMID 20448145, 26635867, 16921545
- MIR375 (microRNA 375): ExTRI2 (2 up, 0 down); PMID 17761679, 37681934, 37503054
- SEC24D (SEC24 homolog D, COPII component): ExTRI2; PMID 17217914
- CPE (carboxypeptidase E): ExTRI2; PMID 17217914
- SHOX2 (SHOX homeobox 2): ExTRI2; PMID 26635867
- DACH1 (dachshund family transcription factor 1): ExTRI2; PMID 26635867
- NHLH1 (nescient helix-loop-helix 1): ExTRI2 (3 up, 0 down); PMID 22310718
- HSF4 (heat shock transcription factor 4): ExTRI2; PMID 26635867
- NKX2-2 (NK2 homeobox 2): ExTRI2; PMID 15906379
- G6PD (glucose-6-phosphate dehydrogenase): ExTRI2; PMID 34657129
- NKX6-3 (NK6 homeobox 3): ExTRI2; PMID 26635867
- RBFOX3 (RNA binding fox-1 homolog 3): ExTRI2 (2 up, 0 down); PMID 35606902, 37848121
- SYT7 (synaptotagmin 7): ExTRI2; PMID 31182641
- AGFG1 (ArfGAP with FG repeats 1): ExTRI2; PMID 17217914
- SLC2A2 (solute carrier family 2 member 2): ExTRI2 (4 up, 0 down); PMID 34223824, 19168505
- PNN (pinin, desmosome associated protein): ExTRI2; PMID 33818510
- ST18 (ST18 C2H2C-type zinc finger transcription factor): ExTRI2, Pavlidis2021 (2 up, 0 down); PMID 23236509, 26635867
- NTRK2 (neurotrophic receptor tyrosine kinase 2): ExTRI2 (2 up, 0 down); PMID 23553831, 23958853, 15024057, 31991126, 23652629
- TBX3 (T-box transcription factor 3): ExTRI2; PMID 31493044
- AURKA (aurora kinase A): ExTRI2; PMID 35263037
- ITPR1 (inositol 1,4,5-trisphosphate receptor type 1): ExTRI2; PMID 10871374
- RND2 (Rho family GTPase 2): ExTRI2; PMID 23180754
- MGAT5B (alpha-1,6-mannosylglycoprotein 6-beta-N-acetylglucosaminyltransferase B): ExTRI2, SIGNOR (5 up, 0 down); PMID 21771782, 24619417
- GAST (gastrin): ExTRI2; PMID 23940571
- AR (androgen receptor): ExTRI2; PMID 15919722
- ATOH7 (atonal bHLH transcription factor 7): ExTRI2 (2 up, 0 down); PMID 28766169, 23293286
- INSM2 (INSM transcriptional repressor 2): ExTRI2, Pavlidis2021 (4 up, 0 down); PMID 21343251, 30359270
- CERKL (CERK like autophagy regulator): ExTRI2 (2 up, 0 down); PMID 23142158
- RELN (reelin): ExTRI2; PMID 35606902
- SPAST (spastin): ExTRI2; PMID 31991126
- INS (insulin): ExTRI2, TRRUST, NTNU Curated, Pavlidis2021, DoRothEA_A (62 up, 2 down); PMID 10545951, 16461554, 20616010, 24732800, 16055439, 17299998, 11799123, 17259388 and 46 more
- ABCC8 (ATP binding cassette subfamily C member 8): ExTRI2, GEREDB (2 up, 0 down); PMID 11981044
- MAFA (MAF bZIP transcription factor A): ExTRI2, Pavlidis2021; PMID 20584984, 21830214
- NTRK3 (neurotrophic receptor tyrosine kinase 3): ExTRI2 (2 up, 0 down); PMID 16368089, 23652629
- DCX (doublecortin): ExTRI2; PMID 20554861, 35606902
- BDNF (brain derived neurotrophic factor): ExTRI2; PMID 31991126, 17254333

Repressed targets (35):
- ACTG1 (actin gamma 1): ExTRI2; PMID 35606902
- ALDH1A3 (aldehyde dehydrogenase 1 family member A3): ExTRI2; PMID 35606902
- ASCL1 (achaete-scute family bHLH transcription factor 1): ExTRI2; PMID 17629466
- ATOH1 (atonal bHLH transcription factor 1): ExTRI2, GEREDB, NTNU Curated (0 up, 8 down); PMID 20661473, 19609565, 22292060, 32880858, 34131657, 33919542, 25698932
- CCND1 (cyclin D1): ExTRI2; PMID 21506129
- CDH1 (cadherin 1): ExTRI2 (1 up, 1 down); PMID 17202424, 21376622
- CDKN1A (cyclin dependent kinase inhibitor 1A): ExTRI2, NTNU Curated (1 up, 1 down); PMID 14752053, 31715070, 15024057
- CLDN6 (claudin 6): ExTRI2; PMID 35606902
- DDIT3 (DNA damage inducible transcript 3): ExTRI2 (0 up, 3 down); PMID 26916663, 31976379
- DNMT1 (DNA methyltransferase 1): ExTRI2; PMID 30763768
- EMP1 (epithelial membrane protein 1): ExTRI2; PMID 35606902
- EXO1 (exonuclease 1): ExTRI2; PMID 19698732
- GNAL (G protein subunit alpha L): GEREDB; PMID 15456728
- IL1B (interleukin 1 beta): ExTRI2; PMID 35540218
- LDHA (lactate dehydrogenase A): ExTRI2; PMID 20374962
- NES (nestin): ExTRI2, GEREDB; PMID 11029621, 24993058
- NEUROD4 (neuronal differentiation 4): ExTRI2; PMID 20554861, 17629466
- NEUROG2 (neurogenin 2): ExTRI2; PMID 17629466
- NOS2 (nitric oxide synthase 2): ExTRI2; PMID 35540218
- NPY (neuropeptide Y): ExTRI2; PMID 20374962
- NR0B2 (nuclear receptor subfamily 0 group B member 2): ExTRI2, NTNU Curated (0 up, 2 down); PMID 14627819
- NR3C1 (nuclear receptor subfamily 3 group C member 1): ExTRI2; PMID 21164265
- OMP (olfactory marker protein): GEREDB; PMID 15456728
- OPN1SW (opsin 1, short wave sensitive): ExTRI2; PMID 18199774
- OVOL1 (ovo like transcriptional repressor 1): ExTRI2; PMID 19882138
- POU4F2 (POU class 4 homeobox 2): ExTRI2 (1 up, 1 down); PMID 28766169, 24709358
- PRDM16 (PR/SET domain 16): ExTRI2 (0 up, 2 down); PMID 27993981
- SLIT2 (slit guidance ligand 2): ExTRI2, NTNU Curated (1 up, 4 down); PMID 21349947, 25652313
- SOX2 (SRY-box transcription factor 2): NTNU Curated; PMID 23447599
- SOX21 (SRY-box transcription factor 21): ExTRI2; PMID 35606902
- SOX9 (SRY-box transcription factor 9): ExTRI2; PMID 22532563
- TCF12 (transcription factor 12): ExTRI2 (1 up, 1 down); PMID 20855495, 35147187
- TCF3 (transcription factor 3): ExTRI2; PMID 20855495
- TNF (tumor necrosis factor): ExTRI2; PMID 35540218
- TP53 (tumor protein p53): ExTRI2 (0 up, 2 down); PMID 31715070

Targets with no sign in the literature, given a positive sign by the database's default rules (33):
- HBB (hemoglobin subunit beta): ExTRI2; PMID 8063730
- GAL (galanin and GMAP prepropeptide): GEREDB; PMID 18721803
- ATF4 (activating transcription factor 4): ExTRI2; PMID 21866569
- SYT14 (synaptotagmin 14): ExTRI2; PMID 34534285
- RBMS3 (RNA binding motif single stranded interacting protein 3): ExTRI2; PMID 15728676
- SSTR2 (somatostatin receptor 2): ExTRI2; PMID 35606902
- NOTCH1 (notch receptor 1): ExTRI2; PMID 20554861
- EEF1A2 (eukaryotic translation elongation factor 1 alpha 2): ExTRI2; PMID 36527342
- PDYN (prodynorphin): GEREDB; PMID 18721803
- PPARGC1A (PPARG coactivator 1 alpha): ExTRI2; PMID 27993981
- BHLHE22 (basic helix-loop-helix family member e22): ExTRI2; PMID 35606902
- AIPL1 (AIP like 1 HSP90 co-chaperone): ExTRI2; PMID 22784109
- SYP (synaptophysin): ExTRI2; PMID 22449227
- CD79A (CD79a molecule): ExTRI2; PMID 15361869
- NPHS1 (NPHS1 adhesion molecule, nephrin): ExTRI2; PMID 29669318
- PCSK6 (proprotein convertase subtilisin/kexin type 6): ExTRI2; PMID 14561729
- DPYSL2 (dihydropyrimidinase like 2): ExTRI2; PMID 18524625
- KRT19 (keratin 19): ExTRI2; PMID 20692411
- CEBPZ (CCAAT enhancer binding protein zeta): ExTRI2; PMID 29056551
- MEIS2 (Meis homeobox 2): ExTRI2; PMID 30638745
- CABP7 (calcium binding protein 7): ExTRI2; PMID 35606902
- CHGA (chromogranin A): ExTRI2; PMID 22449227
- MAP2 (microtubule associated protein 2): ExTRI2, NTNU Curated; PMID 16916793
- ASCL2 (achaete-scute family bHLH transcription factor 2): ExTRI2; PMID 25371200
- LSAMP (limbic system associated membrane protein): ExTRI2; PMID 36378541
- GADD45G (growth arrest and DNA damage inducible gamma): ExTRI2; PMID 35606902
- FOXC1 (forkhead box C1): ExTRI2; PMID 17653043
- LRRTM2 (leucine rich repeat transmembrane neuronal 2): ExTRI2; PMID 35606902
- HES6 (hes family bHLH transcription factor 6): ExTRI2; PMID 35606902, 37380560
- FAM3B (FAM3 metabolism regulating signaling molecule B): ExTRI2; PMID 18708173
- SCRT1 (scratch family transcriptional repressor 1): ExTRI2; PMID 30638745
- TET3 (tet methylcytosine dioxygenase 3): ExTRI2; PMID 30763768
- FOXA2 (forkhead box A2): ExTRI2; PMID 32375051, 37380560
